EC 1.4.1.16: diaminopimelate dehydrogenase (BRENDA) (part 3 of 4)

Protein in Brevibacterium sp.: studied in [Misono 1986a, Misono 1986b, Misono 1979]
Natural substrates and products in Brevibacterium sp.: L-2-amino-6-oxoheptanedioate + NH3 + NADPH <=> meso-2,6-diaminoheptanedioate + H2O + NADP+ [Misono 1986a, Misono 1986b, Misono 1979]
Substrates and products in Brevibacterium sp.: L-2-amino-6-oxoheptanedioate + NH3 + NAD(P)H <=> meso-2,6-diaminoheptanedioate + H2O + NAD(P)+ [Misono 1986a, Misono 1986b, Misono 1979]; meso-2,6-diaminoheptanedioate + H2O + NAD+ <=> L-2-amino-6-oxoheptanedioate + NH3 + NADH + H+ [Misono 1986a, Misono 1986b]
Cofactors in Brevibacterium sp.: NADH (3% activity of that with NADP+) [Misono 1986a, Misono 1986b]; NADPH [Misono 1986a, Misono 1986b, Misono 1979]
Inhibitors (-) in Brevibacterium sp.: Cu2+ [Misono 1986a]; HgCl2 [Misono 1986a]; iodoacetate [Misono 1986a]; N-ethylmaleimide [Misono 1986a]; Ni2+ [Misono 1986a]; Cu2+ (0.01 mM, 68% inhibition) [Misono 1986b]; HgCl2 (0.01 mM, 100% inhibition) [Misono 1986b]; iodoacetate (1 mM, 55% inhibition) [Misono 1986b]; N-ethylmaleimide (1 mM, 52% inhibition) [Misono 1986b]; Ni2+ (1 mM, 21% inhibition) [Misono 1986b]
KM in Brevibacterium sp.: 0.083-0.14 mM for NADP+ [Misono 1986a, Misono 1986b]; 2-10 mM for NAD+ [Misono 1986a, Misono 1986b]; 0.14 mM for NADP+ [Misono 1986b]; 0.21 mM for L-2-amino-6-oxopimelate [Misono 1986b]; 0.23 mM for NADPH [Misono 1986b]; 2 mM for NAD+ [Misono 1986b]; 6.25 mM for meso-2,6-diaminopimelate [Misono 1986b]; 62.5 mM for NH3 [Misono 1986b]
Specific activity in Brevibacterium sp.: 131 µmol/min/mg [Misono 1986b]
Subunits in Brevibacterium sp.: dimer [Misono 1986a]; dimer (2 * 39000, SDS-PAGE) [Misono 1986b]
Molecular weight in Brevibacterium sp.: 70000 Da [Misono 1986a]; 39000 Da (2 * 39000, SDS-PAGE) [Misono 1986b]; 70000 Da (gel filtration) [Misono 1986b]
pH optimum in Brevibacterium sp.: 8.5 (2-amino-6-oxopimelate + NH3 + NADPH) [Misono 1986b]; 10.5 (meso-2,6-diaminopimelate + H2O + NADP+) [Misono 1986b]
pH stability in Brevibacterium sp.: 7-9 (at 40°C) [Misono 1986b]
Thermal stability in Brevibacterium sp.: 48 °C (10 min, 10 mM potassium phosphate pH 7.4, unstable above) [Misono 1986b]

Protein in Porphyromonas gingivalis: PG_0806 (Q7MW40) [Stone 2015, Ma 2017, Wang 2018]
Natural substrates and products in Porphyromonas gingivalis: meso-2,6-diaminoheptanedioate + H2O + NADP+ -> L-2-amino-6-oxoheptanedioate + NH3 + NADPH + H+ [Stone 2015]
Cofactors in Porphyromonas gingivalis: NADP+ [Stone 2015]
Inhibitors (-) in Porphyromonas gingivalis: (2E,6S)-6-aminohept-2-enedioic acid [Stone 2015]; (2S)-2-amino-6-methylideneheptanedioic acid [Stone 2015]; (3S)-3-amino-4-{[(1S)-1-carboxy-2-phenylethyl]amino}-4-oxobutanoic acid (2% inhibition at 3 mM) [Stone 2015]; (5S)-5-[(2S)-2-amino-2-carboxyethyl]-4,5-dihydro-1,2-oxazole-3-carboxylic acid [Stone 2015]; 2-[(3S,4S)-3-carboxy-4-propylpyrrolidin-1-yl]-6-methylpyridine-3-carboxylic acid [Stone 2015]; 3-([3-[(4-methoxybenzene-1-sulfonyl)amino]quinoxalin-2-yl]amino)benzoic acid [Stone 2015]; 3-([4-[(3,4-dimethylbenzene-1-sulfonyl)amino]-1-hydroxynaphthalen-2-yl]sulfanyl)propanoic acid [Stone 2015]; 4-oxo-4-[4-[(quinoxalin-2-yl)sulfamoyl]anilino]butanoic acid [Stone 2015]; 5-carboxy-2,2-dihydroxypentanoate (13% inhibition at 3 mM) [Stone 2015]; 5-[(3-carboxyphenyl)sulfamoyl]-2-hydroxybenzoic acid (6% inhibition at 3 mM) [Stone 2015]; N-[3-[(benzenesulfonyl)amino]phenyl]-3,5-dimethyl-1H-pyrazole-4-sulfonamide (17% inhibition at 3 mM) [Stone 2015]; (5S)-5-[(2S)-2-amino-2-carboxyethyl]-4,5-dihydro-1,2-oxazole-3-carboxylic acid (compound is selectively potent to Porphyromonas gingivalis strains W83 and ATCC 33277 with minimum inhibitory concentration values of 773 microM and 1.875 mM, respectively) [Ma 2017]; diastereomer (5R)-5-[(2S)-2-amino-2-carboxyethyl]-4,5-dihydro-1,2-oxazole-3-carboxylic acid has no inhibitory activity at pH 7.8 [Ma 2017]; (2E,6S)-6-aminohept-2-enedioic acid (compound identified by molecular dynamics simulation, the predicted binding free energy of the compound with the enzyme is -29.86 kcal/mol, compared to -34.70 kcal/mol for diaminopimelate) [Wang 2018]; (2S)-2-amino-6-methylideneheptanedioic acid (compound identified by molecular dynamics simulation, the predicted binding free energy of the compound with the enzyme is -31.38 kcal/mol, compared to -34.70 kcal/mol for diaminopimelate) [Wang 2018]; (5R)-5-[(2S)-2-amino-2-carboxyethyl]-4,5-dihydro-1,2-oxazole-3-carboxylic acid (compound identified by molecular dynamics simulation, the predicted binding free energy of the compound with the enzyme is -19.77 kcal/mol, compared to -34.70 kcal/mol for diaminopimelate) [Wang 2018]; (5S)-5-[(2S)-2-amino-2-carboxyethyl]-4,5-dihydro-1,2-oxazole-3-carboxylic acid (compound identified by molecular dynamics simulation, the predicted binding free energy of the compound with the enzyme is -18.89 kcal/mol, compared to -34.70 kcal/mol for diaminopimelate) [Wang 2018]
IC50 in Porphyromonas gingivalis: 0.157 mM for 3-([3-[(4-methoxybenzene-1-sulfonyl)amino]quinoxalin-2-yl]amino)benzoic acid (at pH 10.5 and 25°C) [Stone 2015]; 0.31 mM for 3-([4-[(3,4-dimethylbenzene-1-sulfonyl)amino]-1-hydroxynaphthalen-2-yl]sulfanyl)propanoic acid (at pH 10.5 and 25°C) [Stone 2015]; 0.356 mM for 4-oxo-4-[4-[(quinoxalin-2-yl)sulfamoyl]anilino]butanoic acid (at pH 10.5 and 25°C) [Stone 2015]; 1.164 mM for 2-[(3S,4S)-3-carboxy-4-propylpyrrolidin-1-yl]-6-methylpyridine-3-carboxylic acid (at pH 10.5 and 25°C) [Stone 2015]; 0.0149 mM for (5S)-5-[(2S)-2-amino-2-carboxyethyl]-4,5-dihydro-1,2-oxazole-3-carboxylic acid (pH 7.8, temperature not specified in the publication) [Ma 2017]
KM in Porphyromonas gingivalis: 0.06 mM for NADP+ (at pH 10.5 and 25°C) [Stone 2015]; 0.37 mM for meso-2,6-diaminoheptanedioate (at pH 10.5 and 25°C) [Stone 2015]
Subunits in Porphyromonas gingivalis: x * 32000, SDS-PAGE [Stone 2015]
Cloning in Porphyromonas gingivalis: expressed in Escherichia coli BL21(DE3) pLysS cells [Stone 2015]
Purification in Porphyromonas gingivalis: Ni-NTA column chromatography [Stone 2015]
Names used in Porphyromonas gingivalis: DDH [Stone 2015]; meso-2,6-diaminopimelate dehydrogenase [Stone 2015]

Protein in Thermosyntropha lipolytica: A0A1M5M5H3 [Akita 2020a]
Substrates and products in Thermosyntropha lipolytica: 2-oxobutanoate + NH3 + NADPH + H+ -> D-2-aminobutanoate + NADP+ [Akita 2020a]; 2-oxoglutarate + NH3 + NADPH + H+ -> D-glutamate + NADP+ [Akita 2020a]; 2-oxooctanoate + NH3 + NADPH + H+ -> D-2-aminooctanoate + NADP+ [Akita 2020a]; 3-methyl-2-oxobutanoate + NH3 + NADPH + H+ -> D-valine + NADP+ [Akita 2020a]; 3-methyl-2-oxopentanoic acid + NH3 + NADPH + H+ -> D-isoleucine + NADP+ [Akita 2020a]; 4-methyl-2-oxopentanoate + NH3 + NADPH + H+ -> D-leucine + NADP+ [Akita 2020a]; 4-methylthio-2-oxobutanoate + NH3 + NADPH + H+ -> D-methionine + NADP+ [Akita 2020a]; meso-2,6-diaminoheptanedioate + H2O + NAD+ -> L-2-amino-6-oxoheptanedioate + NH3 + NADH + H+ [Akita 2020a]; oxaloacetate + NH3 + NADPH + H+ -> D-aspartate + NADP+ [Akita 2020a]; pyruvate + NH3 + NADPH + H+ -> D-alanine + NADP+ [Akita 2020a]
Cofactors in Thermosyntropha lipolytica: NAD+ (NADP+ is 20fold preferred over NAD+) [Akita 2020a]; NADP+ (NADP+ is 20fold preferred over NAD+) [Akita 2020a]
KM in Thermosyntropha lipolytica: 0.828 mM for NADP+ (pH 10.5, 50°C) [Akita 2020a]; 5.68 mM for meso-2,6-diaminoheptanedioate (pH 10.5, 50°C) [Akita 2020a]; 14.8 mM for NAD+ (pH 10.5, 50°C) [Akita 2020a]
kcat in Thermosyntropha lipolytica: 737 s-1 for meso-2,6-diaminoheptanedioate (pH 10.5, 50°C) [Akita 2020a]; 775 s-1 for NAD+ (pH 10.5, 50°C) [Akita 2020a]; 830 s-1 for NADP+ (pH 10.5, 50°C) [Akita 2020a]
kcat/KM in Thermosyntropha lipolytica: 5.22 mM-1 s-1 for NAD+ (pH 10.5, 50°C) [Akita 2020a]; 13 mM-1 s-1 for meso-2,6-diaminoheptanedioate (pH 10.5, 50°C) [Akita 2020a]; 100.2 mM-1 s-1 for NADP+ (pH 10.5, 50°C) [Akita 2020a]
Specific activity in Thermosyntropha lipolytica: 31.8 µmol/min/mg (pH 10.5, 50°C) [Akita 2020a]
Subunits in Thermosyntropha lipolytica: hexamer (6 * 35000, SDS-PAGE) [Akita 2020a]
Molecular weight in Thermosyntropha lipolytica: 220000 Da (PAGE) [Akita 2020a]
pH optimum in Thermosyntropha lipolytica: 9 (optimum for reductive amination, 50°C) [Akita 2020a]; 10.5 (optimum for oxidative deamination, 50°C) [Akita 2020a]
Cloning in Thermosyntropha lipolytica: expression in Escherichia coli [Akita 2020a]
Purification in Thermosyntropha lipolytica: recombinant protein [Akita 2020a]

Protein in Numidum massiliense: studied in [Akita 2020b]
Substrates and products in Numidum massiliense: 3-methyl-2-oxobutanoate + NH3 + NADPH + H+ -> ? [Akita 2020b]; 4-methyl-2-oxopentanoic acid + NH3 + NADPH + H+ -> ? [Akita 2020b]; meso-2,6-diaminoheptanedioate + H2O + NAD+ -> L-2-amino-6-oxoheptanedioate + NH3 + NADH + H+ [Akita 2020b]; meso-2,6-diaminoheptanedioate + H2O + NADP+ -> L-2-amino-6-oxoheptanedioate + NH3 + NADPH + H+ [Akita 2020b]; pyruvate + NH3 + NADPH + H+ -> D-alanine + NADP+ [Akita 2020b]
Cofactors in Numidum massiliense: NAD+ (NADP+ is 2.5fold preferred over NAD+) [Akita 2020b]; NADP+ (NADP+ is 2.5fold preferred over NAD+) [Akita 2020b]
KM in Numidum massiliense: 0.302 mM for NADP+ (pH 10.5, temperature not specified in the publication) [Akita 2020b]; 3.34 mM for meso-2,6-diaminoheptanedioate (pH 10.5, temperature not specified in the publication) [Akita 2020b]; 890 mM for NAD+ (pH 10.5, temperature not specified in the publication) [Akita 2020b]
kcat in Numidum massiliense: 638 s-1 for meso-2,6-diaminoheptanedioate (pH 10.5, temperature not specified in the publication) [Akita 2020b]; 792 s-1 for NADP+ (pH 10.5, temperature not specified in the publication) [Akita 2020b]; 8933 s-1 for NAD+ (pH 10.5, temperature not specified in the publication) [Akita 2020b]
kcat/KM in Numidum massiliense: 192 mM-1 s-1 for meso-2,6-diaminoheptanedioate (pH 10.5, temperature not specified in the publication) [Akita 2020b]; 1003 mM-1 s-1 for NAD+ (pH 10.5, temperature not specified in the publication) [Akita 2020b]; 2617 mM-1 s-1 for NADP+ (pH 10.5, temperature not specified in the publication) [Akita 2020b]
Specific activity in Numidum massiliense: 701 µmol/min/mg (pH 10.5, temperature not specified in the publication) [Akita 2020b]
pH optimum in Numidum massiliense: 9 (optimum for reductive amination, 50°C) [Akita 2020b]; 10.5 (optimum for oxidative deamination, 50°C) [Akita 2020b]
pH range in Numidum massiliense: 5.5-13 (more than 85% of maximum activity) [Akita 2020b]
Thermal stability in Numidum massiliense: 70 °C (30 min, complete loss of activity) [Akita 2020b]
Cloning in Numidum massiliense: expression in Escherichia coli [Akita 2020b]
Purification in Numidum massiliense: recombinant protein [Akita 2020b]

Protein in Clostridium tetani: CTC_02532 (Q890V3) [Liu 2015]
Natural substrates and products in Clostridium tetani: meso-2,6-diaminoheptanedioate + H2O + NADP+ <=> L-2-amino-6-oxoheptanedioate + NH3 + NADPH + H+ [Liu 2015]
Substrates and products in Clostridium tetani: 4-methyl-2-oxopentanoic acid + NH3 + NADPH + H+ -> (not stated) [Liu 2015]; meso-2,6-diaminoheptanedioate + H2O + NADP+ <=> L-2-amino-6-oxoheptanedioate + NH3 + NADPH + H+ [Liu 2015]; no activity with phenylpyruvate; products: (not stated) [Liu 2015]; pyruvate + NADPH -> (not stated) [Liu 2015]
Cofactors in Clostridium tetani: NADP+ [Liu 2015]
Variants in Clostridium tetani: Q154L/T173I/R199M/P248S/H249N/N276S the mutant shows strongly reduced deamination activity with meso-2,6-diaminoheptanedioate and increased animation activity with pyruvate, phenylpyruvate, and 4-methyl-2-oxopentanoic acid compared to the wild type enzyme [Liu 2015]
Crystal structure in Clostridium tetani: apo form and in complex with meso-diaminopimelate, D-leucine, and 4-methyl-2-oxopentanoic acid, sitting drop vapor diffusion method, using MES (0.1 M, pH 6.0), 15% (w/v) PEG 20000, and 5% (v/v) glycerol [Liu 2015]
Cloning in Clostridium tetani: expressed in Escherichia coli BL21(DE3) cells [Liu 2015]
Purification in Clostridium tetani: Ni-NTA column chromatography, and Superdex 200 gel filtration [Liu 2015]
Names used in Clostridium tetani: DAPDH [Liu 2015]; meso-diaminopimelate dehydrogenase [Liu 2015]
Specific activity (µmol/min/mg) in Clostridium tetani: 0.022 with 4-methyl-2-oxopentanoic acid as substrate, at pH 9.0 and 30°C [Liu 2015]; 0.219 with pyruvate as substrate, at pH 9.0 and 30°C [Liu 2015]; 1.036 with meso-2,6-diaminoheptanedioate as substrate, at pH 9.5 and 30°C [Liu 2015]

Protein in Pseudothermotoga thermarum: Theth_1310 (F7YTT4) [Wu 2019]
Substrates and products in Pseudothermotoga thermarum: (S)-2-amino-6-oxoheptanedioate + H+ + NADH + NH4+ -> meso-2,6-diaminoheptanedioate + H2O + NAD+ [Wu 2019]; (S)-2-amino-6-oxoheptanedioate + H+ + NADPH + NH4+ -> meso-2,6-diaminoheptanedioate + H2O + NADP+ [Wu 2019]
Cofactors in Pseudothermotoga thermarum: NAD+ (catalytic efficiency ratio of NAD+/NADP+ is 18.6) [Wu 2019]; NADP+ (catalytic efficiency ratio of NAD+/NADP+ is 18.6) [Wu 2019]
KM in Pseudothermotoga thermarum: 0.18 mM for NADH (pH 8.2, 37°C) [Wu 2019]; 0.41 mM for NADPH (pH 8.2, 37°C) [Wu 2019]
kcat in Pseudothermotoga thermarum: 0.73 s-1 for NADPH (pH 8.2, 37°C) [Wu 2019]; 5.97 s-1 for NADH (pH 8.2, 37°C) [Wu 2019]
kcat/KM in Pseudothermotoga thermarum: 1.8 mM-1 s-1 for NADPH (pH 8.2, 37°C) [Wu 2019]; 33.2 mM-1 s-1 for NADH (pH 8.2, 37°C) [Wu 2019]
Application in Pseudothermotoga thermarum: synthesis (individual overexpression of ASPDH, aspartate-semialdehyde dehydrogenase from Tistrella mobilis, dihydrodipicolinate reductase from Escherichia coli, and diaminopimelate dehydrogenase from Pseudothermotoga thermarum in Corynebacterium glutamicum LC298, a basic lysine producer, increases the production of lysine by 30.7%, 32.4%, 17.4%, and 36.8%, respectively. The highest increase of lysine production (30.7%) is observed for a triple-mutant strain (27.7 g/L, 0.35 g/g glucose) expressing ASPDH, aspartate-semialdehyde dehydrogenase from Tistrella mobilis, dihydrodipicolinate reductase from Escherichia coli. A quadruple-mutant strain expressing all of the four NADH-utilizing enzymes allows high lysine production (24.1 g/l, 0.30 g/g glucose) almost independent of the oxidative pentose phosphate pathway) [Wu 2019]
Names used in Pseudothermotoga thermarum: Theth_1310 [Wu 2019]

Protein in Bacteroides fragilis: Q64PZ8 [Xu 2019]
Substrates and products in Bacteroides fragilis: L-DELTA1-tetrahydrodipicolinate + NH4+ + NADPH -> meso-2,6-diaminoheptanedioate + NADP+ [Xu 2019]; meso-2,6-diaminoheptanedioate + NADP+ -> L-DELTA1-tetrahydrodipicolinate + NH4+ + NADPH [Xu 2019]
KM in Bacteroides fragilis: 0.11 mM for meso-2,6-diaminoheptanedioate (pH 10, 30°C) [Xu 2019]; 0.57 mM for L-DELTA1-tetrahydrodipicolinate (pH 8.5, 30°C) [Xu 2019]; 4.2 mM for NH4+ (pH 8.5, 30°C) [Xu 2019]
kcat in Bacteroides fragilis: 4.9 s-1 for L-DELTA1-tetrahydrodipicolinate (pH 8.5, 30°C) [Xu 2019]; 7.7 s-1 for meso-2,6-diaminoheptanedioate (pH 10, 30°C) [Xu 2019]; 160.8 s-1 for NH4+ (pH 8.5, 30°C) [Xu 2019]
kcat/KM in Bacteroides fragilis: 8.6 mM-1 s-1 for L-DELTA1-tetrahydrodipicolinate (pH 8.5, 30°C) [Xu 2019]; 38.3 mM-1 s-1 for NH4+ (pH 8.5, 30°C) [Xu 2019]; 70 mM-1 s-1 for meso-2,6-diaminoheptanedioate (pH 10, 30°C) [Xu 2019]
Names used in Bacteroides fragilis: BF3690 [Xu 2019]

Protein in Acetivibrio thermocellus: ddh (A3DDX7) [Xu 2019]
Substrates and products in Acetivibrio thermocellus: L-DELTA1-tetrahydrodipicolinate + NH4+ + NADPH -> meso-2,6-diaminoheptanedioate + NADP+ [Xu 2019]; meso-2,6-diaminoheptanedioate + NADP+ -> L-DELTA1-tetrahydrodipicolinate + NH4+ + NADPH [Xu 2019]
KM in Acetivibrio thermocellus: 0.11 mM for L-DELTA1-tetrahydrodipicolinate (pH 8.5, 30°C) [Xu 2019]; 0.21 mM for meso-2,6-diaminoheptanedioate (pH 10, 30°C) [Xu 2019]; 8-9 mM for NH4+ (pH 8.5, 30°C) [Xu 2019]
kcat in Acetivibrio thermocellus: 278.2 s-1 for L-DELTA1-tetrahydrodipicolinate (pH 8.5, 30°C) [Xu 2019]; 344.3 s-1 for meso-2,6-diaminoheptanedioate (pH 10, 30°C) [Xu 2019]; 1815.6 s-1 for NH4+ (pH 8.5, 30°C) [Xu 2019]
kcat/KM in Acetivibrio thermocellus: 205.4 mM-1 s-1 for NH4+ (pH 8.5, 30°C) [Xu 2019]; 1638.6 mM-1 s-1 for meso-2,6-diaminoheptanedioate (pH 10, 30°C) [Xu 2019]; 2318.3 mM-1 s-1 for L-DELTA1-tetrahydrodipicolinate (pH 8.5, 30°C) [Xu 2019]

Protein in Corynebacterium glutamicum ATCC 13032: ddh (P04964) [Zhang 2018, Xu 2019]
Substrates and products in Corynebacterium glutamicum ATCC 13032: 2-oxovalerate + NH3 + NADPH + H+ -> ? + H2O + NADP+ [Zhang 2018]; 3-methyl-2-oxobutanoate + NH3 + NADPH + H+ -> ? + H2O + NADP+ [Zhang 2018]; 4-methyl-2-oxopentanoate + NH3 + NADPH + H+ -> ? + H2O + NADP+ [Zhang 2018]; meso-2,6-diaminoheptanedioate + H2O + NADP+ -> L-2-amino-6-oxoheptanedioate + NH3 + NADPH + H+ [Zhang 2018]; oxaloacetate + NH3 + NADPH + H+ -> ? + H2O + NADP+ [Zhang 2018]; L-DELTA1-tetrahydrodipicolinate + NH4+ + NADPH -> meso-2,6-diaminoheptanedioate + NADP+ [Xu 2019]; meso-2,6-diaminoheptanedioate + NADP+ -> L-DELTA1-tetrahydrodipicolinate + NH4+ + NADPH [Xu 2019]

Protein in Ureibacillus thermosphaericus A1: a thermophilic bacterium isolated from compost in Japan [Akita 2011]; ddh (G1UII1) (gene ddh) [Akita 2012]
Natural substrates and products in Ureibacillus thermosphaericus A1: meso-2,6-diaminoheptanedioate + H2O + NADP+ -> L-2-amino-6-oxoheptanedioate + NH3 + NADPH + H+ [Akita 2011]; meso-diaminopimelate dehydrogenase catalyzes the NAD(P)-dependent oxidative deamination of meso-diaminopimelate stereoselectively acting on the D-configuration of meso-diaminopimelate. The enzyme is highly selective for meso-diaminopimelate as the electron donor, and NADP+ but not NAD+ can serve as the electron acceptor [Akita 2011]; meso-2,6-diaminoheptanedioate + H2O + NADP+ <=> L-2-amino-6-oxoheptanedioate + NH3 + NADPH + H+ [Akita 2012]
Substrates and products in Ureibacillus thermosphaericus A1: no activity with DL-2-aminopimelate, D-glutamate, L-glutamate, D-aspartate, L-aspartate, D-alanine, L-alanine, D-valine, L-valine, D-lysine, L-lysine, D-phenylalanine, L-phenylalanine, D-leucine, L-leucine, D-threonine, L-threonine, D-serine, L-serine, D-tryptophan, L-tryptophan, D-cysteine, L-cysteine, D-histidine, L-histidine, D-methionine, D-arginine, D-proline, D-asparagine, D-glutamine, D-isoleucine, and D-ornithine, and with NAD+ [Akita 2011]

Protein in Symbiobacterium thermophilum IAM14863: studied in [Gao 2017]
Natural substrates and products in Symbiobacterium thermophilum IAM14863: meso-2,6-diaminoheptanedioate + H2O + NADP+ <=> L-2-amino-6-oxoheptanedioate + NH3 + NADPH + H+ [Gao 2017]
Substrates and products in Symbiobacterium thermophilum IAM14863: 2-oxosuccinic acid + NH3 + NADPH + H+ -> ? (low activity) [Gao 2017]; 3-methyl-2-oxobutanoate + NH3 + NADPH + H+ -> ? (low activity) [Gao 2017]; meso-2,6-diaminoheptanedioate + H2O + NADP+ <=> L-2-amino-6-oxoheptanedioate + NH3 + NADPH + H+ (highest activity) [Gao 2017]; pyruvate + NADPH -> ? [Gao 2017]

Protein in Clostridium tetani E88: CTC_02532 (Q890V3) [Liu 2015]
Natural substrates and products in Clostridium tetani E88: meso-2,6-diaminoheptanedioate + H2O + NADP+ <=> L-2-amino-6-oxoheptanedioate + NH3 + NADPH + H+ [Liu 2015]
Substrates and products in Clostridium tetani E88: 4-methyl-2-oxopentanoic acid + NH3 + NADPH + H+ -> (not stated) [Liu 2015]; meso-2,6-diaminoheptanedioate + H2O + NADP+ <=> L-2-amino-6-oxoheptanedioate + NH3 + NADPH + H+ [Liu 2015]; no activity with phenylpyruvate; products: (not stated) [Liu 2015]; pyruvate + NADPH -> (not stated) [Liu 2015]

Protein in Thermosyntropha lipolytica DSM 11003: A0A1M5M5H3 [Akita 2020a]
Substrates and products in Thermosyntropha lipolytica DSM 11003: 2-oxobutanoate + NH3 + NADPH + H+ -> D-2-aminobutanoate + NADP+ [Akita 2020a]; 2-oxoglutarate + NH3 + NADPH + H+ -> D-glutamate + NADP+ [Akita 2020a]; 2-oxooctanoate + NH3 + NADPH + H+ -> D-2-aminooctanoate + NADP+ [Akita 2020a]; meso-2,6-diaminoheptanedioate + H2O + NAD+ -> L-2-amino-6-oxoheptanedioate + NH3 + NADH + H+ [Akita 2020a]; pyruvate + NH3 + NADPH + H+ -> D-alanine + NADP+ [Akita 2020a]

Protein in Paenibacillus macerans: studied in [Bartlett 1985]
Natural substrates and products in Paenibacillus macerans: L-2-amino-6-oxoheptanedioate + NH3 + NADPH <=> meso-2,6-diaminoheptanedioate + H2O + NADP+ [Bartlett 1985]
Substrates and products in Paenibacillus macerans: L-2-amino-6-oxoheptanedioate + NH3 + NAD(P)H <=> meso-2,6-diaminoheptanedioate + H2O + NAD(P)+ [Bartlett 1985]
Cofactors in Paenibacillus macerans: NADPH [Bartlett 1985]
Specific activity in Paenibacillus macerans: 0.12 µmol/min/mg (activity in crude extracts) [Bartlett 1985]

Protein in Sporosarcina globispora: studied in [Bartlett 1985]
Natural substrates and products in Sporosarcina globispora: L-2-amino-6-oxoheptanedioate + NH3 + NADPH <=> meso-2,6-diaminoheptanedioate + H2O + NADP+ [Bartlett 1985]
Substrates and products in Sporosarcina globispora: L-2-amino-6-oxoheptanedioate + NH3 + NAD(P)H <=> meso-2,6-diaminoheptanedioate + H2O + NAD(P)+ [Bartlett 1985]
Cofactors in Sporosarcina globispora: NADPH [Bartlett 1985]
Specific activity in Sporosarcina globispora: 0.19 µmol/min/mg (activity in crude extracts) [Bartlett 1985]

Protein in Sporosarcina pasteurii: studied in [Bartlett 1985]
Natural substrates and products in Sporosarcina pasteurii: L-2-amino-6-oxoheptanedioate + NH3 + NADPH <=> meso-2,6-diaminoheptanedioate + H2O + NADP+ [Bartlett 1985]
Substrates and products in Sporosarcina pasteurii: L-2-amino-6-oxoheptanedioate + NH3 + NAD(P)H <=> meso-2,6-diaminoheptanedioate + H2O + NAD(P)+ [Bartlett 1985]
Cofactors in Sporosarcina pasteurii: NADPH [Bartlett 1985]
Specific activity in Sporosarcina pasteurii: 0.53 µmol/min/mg (activity in crude extracts) [Bartlett 1985]

Protein in Glutamicibacter protophormiae / Morganella morganii / Providencia rettgeri / Pseudomonas cruciviae / Pseudomonas fragi: studied in [Misono 1986a]
Natural substrates and products in Glutamicibacter protophormiae / Morganella morganii / Providencia rettgeri / Pseudomonas cruciviae / Pseudomonas fragi: L-2-amino-6-oxoheptanedioate + NH3 + NADPH <=> meso-2,6-diaminoheptanedioate + H2O + NADP+ [Misono 1986a]
Substrates and products in Glutamicibacter protophormiae / Morganella morganii / Providencia rettgeri / Pseudomonas cruciviae / Pseudomonas fragi: L-2-amino-6-oxoheptanedioate + NH3 + NAD(P)H <=> meso-2,6-diaminoheptanedioate + H2O + NAD(P)+ [Misono 1986a]
Cofactors in Glutamicibacter protophormiae / Morganella morganii / Providencia rettgeri / Pseudomonas cruciviae / Pseudomonas fragi: NADPH [Misono 1986a]

Protein in Brevibacterium sp. ICR 7000: studied in [Misono 1986b]
Natural substrates and products in Brevibacterium sp. ICR 7000: L-2-amino-6-oxoheptanedioate + NH3 + NADPH <=> meso-2,6-diaminoheptanedioate + H2O + NADP+ [Misono 1986b]
Substrates and products in Brevibacterium sp. ICR 7000: L-2-amino-6-oxoheptanedioate + NH3 + NAD(P)H <=> meso-2,6-diaminoheptanedioate + H2O + NAD(P)+ [Misono 1986b]; meso-2,6-diaminoheptanedioate + H2O + NAD+ <=> L-2-amino-6-oxoheptanedioate + NH3 + NADH + H+ [Misono 1986b]

Protein in Proteus vulgaris: studied in [Misono 1979]
Natural substrates and products in Proteus vulgaris: L-2-amino-6-oxoheptanedioate + NH3 + NADPH <=> meso-2,6-diaminoheptanedioate + H2O + NADP+ [Misono 1979]
Substrates and products in Proteus vulgaris: L-2-amino-6-oxoheptanedioate + NH3 + NAD(P)H <=> meso-2,6-diaminoheptanedioate + H2O + NAD(P)+ [Misono 1979]
Cofactors in Proteus vulgaris: NADPH [Misono 1979]

Protein in Corynebacterium glutamicum AS019: studied in [Yeh 1988]
Natural substrates and products in Corynebacterium glutamicum AS019: L-2-amino-6-oxoheptanedioate + NH3 + NADPH <=> meso-2,6-diaminoheptanedioate + H2O + NADP+ [Yeh 1988]
Substrates and products in Corynebacterium glutamicum AS019: L-2-amino-6-oxoheptanedioate + NH3 + NAD(P)H <=> meso-2,6-diaminoheptanedioate + H2O + NAD(P)+ [Yeh 1988]

Protein in Corynebacterium glutamicum RRL-5: studied in [Ishino 1988]
Natural substrates and products in Corynebacterium glutamicum RRL-5: L-2-amino-6-oxoheptanedioate + NH3 + NADPH <=> meso-2,6-diaminoheptanedioate + H2O + NADP+ (involved in lysine biosynthesis) [Ishino 1988]
Substrates and products in Corynebacterium glutamicum RRL-5: L-2-amino-6-oxoheptanedioate + NH3 + NAD(P)H <=> meso-2,6-diaminoheptanedioate + H2O + NAD(P)+ [Ishino 1988]

Protein in Achromobacter polymorph / Achromobacter superficialis / Agrobacterium tumefaciens / Bacillus amyloliquefaciens / Bacillus cereus / Bacillus licheniformis / Bacterium mycoides / Hafnia alvei / Kocuria rosea / Pseudomonas aeruginosa / Pseudomonas alkanolytica / Pseudomonas chlororaphis subsp. aureofaciens / Pseudomonas putida / Terrabacter tumescens: very low activity [Misono 1986a]
Substrates and products in Achromobacter polymorph / Achromobacter superficialis / Agrobacterium tumefaciens / Bacillus amyloliquefaciens / Bacillus cereus / Bacillus licheniformis / Bacterium mycoides / Hafnia alvei / Kocuria rosea / Pseudomonas aeruginosa / Pseudomonas alkanolytica / Pseudomonas chlororaphis subsp. aureofaciens / Pseudomonas putida / Terrabacter tumescens: L-2-amino-6-oxoheptanedioate + NH3 + NAD(P)H <=> meso-2,6-diaminoheptanedioate + H2O + NAD(P)+ [Misono 1986a]
Cofactors in Achromobacter polymorph / Achromobacter superficialis / Agrobacterium tumefaciens / Bacillus amyloliquefaciens / Bacillus cereus / Bacillus licheniformis / Bacterium mycoides / Hafnia alvei / Kocuria rosea / Pseudomonas aeruginosa / Pseudomonas alkanolytica / Pseudomonas chlororaphis subsp. aureofaciens / Pseudomonas putida / Terrabacter tumescens: NADPH [Misono 1986a]

Protein in Alcaligenes viscolactis / Brevibacillus brevis / Corynebacterium ammoniagenes / Corynebacterium pseudodiphtheriticum / Enterobacter cloacae / Flavobacterium suaveolens / Micrococcus luteus: low activity [Misono 1986a]
Substrates and products in Alcaligenes viscolactis / Brevibacillus brevis / Corynebacterium ammoniagenes / Corynebacterium pseudodiphtheriticum / Enterobacter cloacae / Flavobacterium suaveolens / Micrococcus luteus: L-2-amino-6-oxoheptanedioate + NH3 + NAD(P)H <=> meso-2,6-diaminoheptanedioate + H2O + NAD(P)+ [Misono 1986a]
Cofactors in Alcaligenes viscolactis / Brevibacillus brevis / Corynebacterium ammoniagenes / Corynebacterium pseudodiphtheriticum / Enterobacter cloacae / Flavobacterium suaveolens / Micrococcus luteus: NADPH [Misono 1986a]

Protein in Erwinia aroidea / Proteus mirabilis / Pseudomonas fluorescens / Sarcina subflava: low activity [Misono 1979]
Substrates and products in Erwinia aroidea / Proteus mirabilis / Pseudomonas fluorescens / Sarcina subflava: L-2-amino-6-oxoheptanedioate + NH3 + NAD(P)H <=> meso-2,6-diaminoheptanedioate + H2O + NAD(P)+ [Misono 1979]
Cofactors in Erwinia aroidea / Proteus mirabilis / Pseudomonas fluorescens / Sarcina subflava: NADPH [Misono 1979]

Protein in Pseudothermotoga thermarum DSM 5069: Theth_1310 (F7YTT4) [Wu 2019]
Substrates and products in Pseudothermotoga thermarum DSM 5069: (S)-2-amino-6-oxoheptanedioate + H+ + NADH + NH4+ -> meso-2,6-diaminoheptanedioate + H2O + NAD+ [Wu 2019]; (S)-2-amino-6-oxoheptanedioate + H+ + NADPH + NH4+ -> meso-2,6-diaminoheptanedioate + H2O + NADP+ [Wu 2019]

Protein in Acetivibrio thermocellus ATCC 27405: ddh (A3DDX7) [Xu 2019]
Substrates and products in Acetivibrio thermocellus ATCC 27405: L-DELTA1-tetrahydrodipicolinate + NH4+ + NADPH -> meso-2,6-diaminoheptanedioate + NADP+ [Xu 2019]; meso-2,6-diaminoheptanedioate + NADP+ -> L-DELTA1-tetrahydrodipicolinate + NH4+ + NADPH [Xu 2019]

Protein in Bacteroides fragilis YCH46: Q64PZ8 [Xu 2019]
Substrates and products in Bacteroides fragilis YCH46: L-DELTA1-tetrahydrodipicolinate + NH4+ + NADPH -> meso-2,6-diaminoheptanedioate + NADP+ [Xu 2019]; meso-2,6-diaminoheptanedioate + NADP+ -> L-DELTA1-tetrahydrodipicolinate + NH4+ + NADPH [Xu 2019]

References:
[Bartlett 1985] Bartlett, A.T.M.; White, P.J. Species of Bacillus that make a vegetative peptidoglycan containing lysine lack diaminopimelate epimerase but have diaminopimelate dehydrogenase (1985), J. Gen. Microbiol., 131, 2145-2152.
[Yeh 1988] Yeh, P.; Sicard, A.M.; Sinskey, A.J. General organization of the genes specifically involved in the diaminopimelate-lysine biosynthetic pathway of Corynebacterium glutamicum (1988), Mol. Gen. Genet., 212, 105-111.
[Ishino 1988] Ishino, S.; Mizukami, T.; Yamaguchi, K.; Katsumata, R.; Araki, K. Cloning and sequencing of the meso-diaminopimelate-D-dehydrogenase (ddh) gene of Corynebacterium glutamicum (1988), Agric. Biol. Chem., 52, 2903-2909.
[Misono 1986a] Misono, H.; Ogasawara, M.; Nagasaki, S. Characterization of meso-diaminopimelate dehydrogenase from Corynebacterium glutamicum and its distribution in bacteria (1986), Agric. Biol. Chem., 50, 2729-2734.
[Misono 1986b] Misono, H.; Ogasawara, M.; Nagasaki, S. Purification and properties of meso-diaminopimelate dehydrogenase from Brevibacterium sp. (1986), Agric. Biol. Chem., 50, 1329-1330.
[Misono 1979] Misono, H.; Togawa, H.; Soda, K. meso-alpha,epsilon-Diaminopimelate D-dehydrogenase: distribution and the reaction product (1979), J. Bacteriol., 137, 22-27.
[Akita 2011] Akita, H.; Fujino, Y.; Doi, K.; Ohshima, T. Highly stable meso-diaminopimelate dehydrogenase from an Ureibacillus thermosphaericus strain A1 isolated from a Japanese compost: purification, characterization and sequencing (2011), AMB Express, 1, 43.
[Akita 2012] Akita, H.; Doi, K.; Kawarabayasi, Y.; Ohshima, T. Creation of a thermostable NADP+-dependent D-amino acid dehydrogenase from Ureibacillus thermosphaericus strain A1 meso-diaminopimelate dehydrogenase by site-directed mutagenesis (2012), Biotechnol. Lett., 34, 1693-1699.
[Gao 2017] Gao, X.; Zhang, Z.; Zhang, Y.; Li, Y.; Zhu, H.; Wang, S.; Li, C. A newly determined member of the meso-diaminopimelate dehydrogenase family with a broad substrate spectrum (2017), Appl. Environ. Microbiol., 83, e00476 .
[Liu 2015] Liu, W.; Guo, R.; Chen, X.; Li, Z.; Gao, X.; Huang, C.; Wu, Q.; Feng, J.; Zhu, D. Structural analysis reveals the substrate-binding mechanism for the expanded substrate specificity of mutant meso-diaminopimelate dehydrogenase (2015), ChemBioChem, 16, 924-929 .
[Stone 2015] Stone, V.N.; Parikh, H.I.; El-rami, F.; Ge, X.; Chen, W.; Zhang, Y.; Kellogg, G.E.; Xu, P. Identification of small-molecule inhibitors against meso-2,6-diaminopimelate dehydrogenase from Porphyromonas gingivalis (2015), PLoS ONE, 10, e0141126 .
[Akita 2020a] Akita, H.; Nakamichi, Y.; Morita, T.; Matsushika, A. Characterization of an NAD(P)+-dependent meso-diaminopimelate dehydrogenase from Thermosyntropha lipolytica (2020), Biochim. Biophys. Acta, 1868, 140476 .
[Ma 2017] Ma, H.; Stone, V.N.; Wang, H.; Kellogg, G.E.; Xu, P.; Zhang, Y. Diaminopimelic acid (DAP) analogs bearing isoxazoline moiety as selective inhibitors against meso-diaminopimelate dehydrogenase (m-Ddh) from Porphyromonas gingivalis (2017), Bioorg. Med. Chem. Lett., 27, 3840-3844 .
[Zhang 2018] Zhang, Y.; Ma, Q.; Dong, M.; Zhang, X.; Chen, Y.; Gao, X.; Song, Y. Essential role of amino acid position 71 in substrate preference by meso-diaminopimelate dehydrogenase from Symbiobacterium thermophilum IAM14863 (2018), Enzyme Microb. Technol., 111, 57-62 .
[Wang 2018] Wang, H.; Kellogg, G.E.; Xu, P.; Zhang, Y. Exploring the binding mechanisms of diaminopimelic acid analogs to meso-diaminopimelate dehydrogenase by molecular modeling (2018), J. Mol. Graph. Model., 83, 100-111 .
[Wu 2019] Wu, W.; Zhang, Y.; Liu, D.; Chen, Z. Efficient mining of natural NADH-utilizing dehydrogenases enables systematic cofactor engineering of lysine synthesis pathway of Corynebacterium glutamicum (2019), Metab. Eng., 52, 77-86 .
[Akita 2020b] Akita, H.; Nakamichi, Y.; Morita, T.; Matsushika, A. Identification and functional characterization of NAD(P)+ -dependent meso-diaminopimelate dehydrogenase from Numidum massiliense (2020), MicrobiologyOpen, 9, e1059 .
[Xu 2019] Xu, J.Z.; Ruan, H.Z.; Liu, L.M.; Wang, L.P.; Zhang, W.G. Overexpression of thermostable meso-diaminopimelate dehydrogenase to redirect diaminopimelate pathway for increasing L-lysine production in Escherichia coli (2019), Sci. Rep., 9, 2423 .